# E9QNY6
Organism: Mus musculus

Ligands in cell-cell communication lists:
Tnfrsf14 (Tumor necrosis factor receptor superfamily member 14): listed by OmniPath ligrecextra; PMID 21982860, 15568026, 16169851, 29061848